Organism: Homo sapiens
EC: 2.1.1.64, 2.1.1.-, 2.1.1.114
Location: Mitochondrion matrix (Probable)
General function: Involved in methyltransferase activity
Domains: Methyltransf_11 (PF08241)

Reactions
S-Adenosylmethionine + 3,4-dihydroxy-5-all-trans-polyprenylbenzoate = S-Adenosylhomocysteine + 3-methoxy-4-hydroxy-5-all-trans-polyprenylbenzoate (experimental data)
S-Adenosylmethionine + 3-demethylubiquinone-n = S-Adenosylhomocysteine + ubiquinone-n (experimental data)
S-Adenosylmethionine + 3-(all-trans-polyprenyl)benzene-1,2-diol = S-Adenosylhomocysteine + 2-methoxy-6-(all-trans-polyprenyl)phenol (experimental data)
2-Hexaprenyl-3-methyl-5-hydroxy-6-methoxy-1,4-benzoquinone + S-Adenosylmethionine = Ubiquinone 6 + S-Adenosylhomocysteine (experimental data; R02175)
reaction R04711 (experimental data)
reaction R07235 (experimental data)
reaction R08771 (experimental data)
2-Polyprenyl-3-methyl-5-hydroxy-6-methoxy-1,4-benzoquinone + S-Adenosylmethionine = Ubiquinone-2 + S-Adenosylhomocysteine (experimental data; R08781)

Associated metabolites
S-Adenosylmethionine; S-Adenosylhomocysteine; 3-Hexaprenyl-4-hydroxy-5-methoxybenzoic acid; 3-Hexaprenyl-4,5-Dihydroxybenzoic acid; Ubiquinone-1; Ubiquinone-2; 2-Hexaprenyl-3-methyl-5-hydroxy-6-methoxy-1,4-benzoquinone; 2-Hexaprenyl-3-methyl-5-hydroxy-6-methoxy-1,4-benzoquinol; Ubiquinone 6; Hydrogen Ion; 3-Demethylubiquinone-9; Coenzyme Q9; 3-Polyprenyl-4,5-dihydroxybenzoate; 3-Polyprenyl-4-hydroxy-5-methoxybenzoate; 2-Polyprenyl-3-methyl-5-hydroxy-6-methoxy-1,4-benzoquinone

Pathways
Ubiquinone and other terpenoid-quinone biosynthesis (map00130); Ubiquinone Biosynthesis (SMP00065); ubiquinone biosynthesis

Gene Ontology
Biological process: glycerol metabolic process; ubiquinone biosynthetic process
Cellular component: mitochondrial matrix
Function: catalytic activity; transferase activity; transferase activity, transferring one-carbon groups; methyltransferase activity; c-methyltransferase activity; quinone cofactor methyltransferase activity; 2-polyprenyl-6-methoxy-1,4-benzoquinone methyltransferase activity
Molecular function: O-methyltransferase activity; 2-polyprenyl-6-methoxy-1,4-benzoquinone methyltransferase activity; 3-demethylubiquinone-9 3-O-methyltransferase activity; hexaprenyldihydroxybenzoate methyltransferase activity
Process: metabolic process; cellular metabolic process; cofactor metabolic process; coenzyme metabolic process; oxidoreduction coenzyme metabolic process; ubiquinone metabolic process; ubiquinone biosynthetic process

References
PMID 14574404, PMID 14702039, PMID 15489334, PMID 11230166, PMID 10777520

Protein: Hexaprenyldihydroxybenzoate methyltransferase, mitochondrial (gene COQ3, UniProt Q9NZJ6, HMDBP00417, locus 6q16.2); also called 3,4-dihydroxy-5-hexaprenylbenzoate methyltransferase, DHHB methyltransferase, DHHB-MT, DHHB-MTase, Dihydroxyhexaprenylbenzoate methyltransferase, 2-polyprenyl-6-hydroxyphenyl methylase, 3-demethylubiquinone-10 3-methyltransferase